KCC 009
Homo sapiens, Comparative Toxicogenomics Database, MeSH C510621

KCC 009 results in decreased expression of protein:
- BAD, BIRC5, GSK3B (PMID 16170020)

KCC 009 results in increased cleavage of protein:
- CASP7, LMNA, PARP1 (PMID 16170020)

KCC 009 results in decreased phosphorylation of protein:
- AKT1 (PMID 16170020)

KCC 009 results in decreased activity of protein:
- TGM2 (PMID 16170020)

Interactions in context:
- KCC 009 results in decreased phosphorylation of and results in increased activity of GSK3B protein (PMID 16170020)
